MNXR159887: Very long O-antigen consisting of 100 repeat units group O:28ac to lipopolysaccharide ligase

Reaction: Extracellular lipopolysaccharide group O:28ac with a very long O antigen polysaccharide (MNXM1092104) + undecaprenyl diphosphate (MNXM1364680) = Periplasmic O antigen group O:28ac polysaccharide with a very long chain length (100 repeat units) (MNXM1092312) + Core oligosaccharide lipid A (MNXM47647)
Not balanced or not checked.
Compounds:
- Extracellular lipopolysaccharide group O:28ac with a very long O antigen polysaccharide (MNXM1092104; biggM:LPS28ac_VL)
- undecaprenyl diphosphate (MNXM1364680; chebi:53042), C55H92O7P2, charge 0, SMILES CC(C)=CCCC(C)=CCCC(C)=CCCC(C)=CCCC(C)=CCCC(C)=CCCC(C)=CCCC(C)=CCCC(C)=CCCC(C)=CCCC(C)=CCOP(=O)(O)OP(=O)(O)O
- Periplasmic O antigen group O:28ac polysaccharide with a very long chain length (100 repeat units) (MNXM1092312; biggM:OA28ac_VL)
- Core oligosaccharide lipid A (MNXM47647; biggM:colipa), C176H307N2O100P4, charge -7, SMILES CCCCCCCCCCCCCC(=O)OC(CCCCCCCCCCC)CC(=O)OC1C(NC(=O)CC(CCCCCCCCCCC)OC(=O)CCCCCCCCCCC)C(OCC2OC(OP(=O)([O-])O)C(NC(=O)CC(O)CCCCCCCCCCC)C(OC(=O)CC(O)CCCCCCCCCCC)C2O)OC(COC2(C(=O)[O-])CC(OC3(C(=O)[O-])CC(OC4(C(=O)[O-])CC(O)C(O)C(C(O)CO)O4)C(OC4OC(C)C(O)C(O)C4O)C(C(O)CO)O3)C(OC3OC(C(O)CO)C(OP(=O)([O-])O)C(OC4OC(C(O)COC5OC(C(O)CO)C(O)C(O)C5O)C(OP(=O)([O-])O)C(OC5OC(COC6OC(CO)C(O)C(O)C6O)C(O)C(OC6OC(CO)C(O)C(O)C6OC6OC(COC7OC(C(O)CO)C(O)C(O)C7O)C(O)C(O)C6O)C5O)C4O)C3O)C(C(O)CO)O2)C1OP(=O)([O-])O

The same reaction in each source database:
- BiGG OA28acLVL (Very long O-antigen consisting of 100 repeat units group O:28ac to lipopolysaccharide ligase): H+ + Undecaprenyl diphosphate + Extracellular lipopolysaccharide group O:28ac with a very long O antigen polysaccharide = Core oligosaccharide lipid A + Periplasmic O antigen group O:28ac polysaccharide with a very long chain length (100 repeat units)
